Enzyme: phosphoglucan, water dikinase
EC 2.7.9.5
Class: Transferases > Transferring phosphorus-containing groups > Phosphotransferases with paired acceptors
Systematic name: ATP:phospho-alpha-glucan, water phosphotransferase
Also called: PWD; OK1

Reaction
  ATP + [phospho-alpha-glucan] + H2O = AMP + O-phospho-[phospho-alpha-glucan] + phosphate

Substrates
  ATP; [phospho-alpha-glucan]; H2O

Products
  AMP; O-phospho-[phospho-alpha-glucan]; phosphate

Comment
  The enzyme phosphorylates granular starch that has previously been phosphorylated by EC 2.7.9.4, alpha-glucan, water dikinase; there is no activity with unphosphorylated glucans. It transfers the beta-phosphate of ATP to the phosphoglucan, whereas the gamma-phosphate is transferred to water [1]. In contrast to EC 2.7.9.4, which phosphorylates glucose groups in glucans on O-6, this enzyme phosphorylates glucose groups in phosphorylated starch on O-3 [2]. The protein phosphorylates itself with the beta-phosphate of ATP, which is then transferred to the glucan [1].

Orthologs
  phosphoglucan, water dikinase (PWD, K15535): Arabidopsis PWD

History
  EC 2.7.9.5 created 2005

References
  Kotting O et al. Identification of a novel enzyme required for starch metabolism in Arabidopsis leaves. The phosphoglucan, water dikinase. Plant Physiol 137:242-52 (2005) PMID:15618411
  Ritte G et al. Phosphorylation of C6- and C3-positions of glucosyl residues in starch is catalysed by distinct dikinases. FEBS Lett 580:4872-6 (2006) PMID:16914145
